# mmu-miR-3966

Organism: Mus musculus
Source: miRTarBase
Content: experimentally tested microRNA to target interactions; genes are those of the organism named

Weak evidence from HITS-CLIP, PMID 21258322 (9):
Anapc16 Cpm Elovl2 Lsm6 Prrc1 Ptp4a3 Rmp64 Scamp1 Wnt2b

Weak evidence from HITS-CLIP, PMID 23142080 (2):
Plekhf2, Styx

Weak evidence from HITS-CLIP, PMID 25083871 (1):
Elavl3
